IFI27 (interferon, alpha-inducible protein 27)
Signalling relations curated in SPIKE. Organism: Homo sapiens.

- Interacts with: CDK4 (IP) [PMID 16189514]